Regulon: SMb21598 regulon
Species: Rhizobium etli CFN 42
Database: RegPrecise 3
Biological process: Sugar utilization
Regulator family: LacI
Regulator locus tag: RHE_PB00118
Regulog: SMb21598 - Rhizobiales
Regulator type: Transcription factor
Size: 7 genes in 2 operons
Method: comparative genomics reconstruction; positions are relative to the first gene's start codon

Regulated operons:
Operon SMb21598
  Site: CTCCGTAAACGTTTACGACT at -91 (score 6.7)
  SMb21598 (RHE_PB00118): Transcriptional regulator for sugar utilization, LacI family
Operon COG0673-COG1082-SMb21595-SMb21594-SMb21593-SMb21592
  Site: AGTCGTAAACGTTTACGGAG at -99 (score 6.4)
  COG0673 (RHE_PB00117): Predicted dehydrogenases and related proteins
  COG1082 (RHE_PB00116): Sugar phosphate isomerases/epimerases
  SMb21595 (RHE_PB00115): Sugar ABC transporter, periplasmic sugar-binding protein
  SMb21594 (RHE_PB00114): Sugar ABC transporter, membrane spanning protein
  SMb21593 (RHE_PB00113): Sugar ABC transporter, inner membrane protein
  SMb21592 (RHE_PB00112): Sugar ABC transporter, ATP-binding protein
